Selenocysteine metabolic process 2 (Mouse)
GO-CAM causal activity model. Organism: Mus musculus.
Gene products: Eefsec, Pstk, Sars1, Secisbp2, Sephs2, Sepsecs

Activities in causal order:
1. selenocysteine-tRNA ligase activity, enabled by Sars1 [PMID 1622399]
   occurs in: cytosol [PMID 1894009]
   part of: selenium compound metabolic process [PMID 1622399]
   provides input for step 2 (Pstk L-seryl-tRNA(Sec) kinase activity)

2. L-seryl-tRNA(Sec) kinase activity, enabled by Pstk [PMID 15317934]
   occurs in: cytosol [PMID 8890909]
   part of: selenium compound metabolic process [PMID 17194211]
   provides input for step 4 (Sepsecs O-phosphoseryl-tRNA(Sec) selenium transferase activity)

3. selenide, water dikinase activity, enabled by Sephs2 [PMID 17194211]
   occurs in: cytosol [PMID 39324953]
   part of: selenium compound metabolic process [PMID 17194211, PMID 17346238]
   provides input for step 4 (Sepsecs O-phosphoseryl-tRNA(Sec) selenium transferase activity)

4. O-phosphoseryl-tRNA(Sec) selenium transferase activity, enabled by Sepsecs [PMID 17194211]
   occurs in: cytosol [PMID 1622399]
   part of: selenium compound metabolic process [PMID 17194211]
   provides input for step 5 (Eefsec tRNA binding)

5. tRNA binding, enabled by Eefsec [PMID 11265756]
   occurs in: cytosol [PMID 27802322]
   part of: selenium compound metabolic process [PMID 11265756]
   provides input for step 6 (Secisbp2 selenocysteine insertion sequence binding)

6. selenocysteine insertion sequence binding, enabled by Secisbp2 [PMID 11265756]
   occurs in: cytosol [PMID 24274065]
   part of: selenium compound metabolic process [PMID 11265756]
   directly positively regulates (+) step 7 (Eefsec GTPase activity) [PMID 22992746]

7. GTPase activity, enabled by Eefsec [PMID 22992746]
   occurs in: cytosol [PMID 27802322]
   part of: selenium compound metabolic process [PMID 22992746]